Organism: Homo sapiens
EC: 2.7.11.1
General function: Involved in protein serine/threonine kinase activity
Specific function: May play a role in the response to environmental stress and cytokines. Appears to regulate transcription by phosphorylating EIF4E, thus increasing the affinity of this protein for the 7-methylguanosine-containing mRNA cap
Domains: Pkinase (PF00069)

Associated metabolites:
Magnesium; Adenosine triphosphate; ADP

Gene Ontology:
Function: protein serine/threonine kinase activity; protein kinase activity; catalytic activity; binding; transferase activity; transferase activity, transferring phosphorus-containing groups; kinase activity; atp binding; adenyl ribonucleotide binding; adenyl nucleotide binding; purine nucleoside binding; nucleoside binding
Process: regulation of translation; posttranscriptional regulation of gene expression; metabolic process; biological regulation; regulation of biological process; regulation of metabolic process; regulation of macromolecule metabolic process; regulation of gene expression; cellular metabolic process; phosphorus metabolic process; phosphate metabolic process; phosphorylation; response to stimulus; response to stress; protein amino acid phosphorylation

References:
PMID 15489334, PMID 19690332, PMID 18691976, PMID 15057824, PMID 17344846, PMID 11013076, PMID 11463832, PMID 16216586

Protein: MAP kinase-interacting serine/threonine-protein kinase 2 (gene MKNK2, UniProt Q9HBH9, HMDBP01235, locus 19p13.3); also called MAP kinase signal-integrating kinase 2, Mnk2